One-carbon metabolism in Nesocodon mauritianus (Blue Mauritius bellflower) (Wahlenbergia mauritiana)

Class: One-carbon metabolism

Member: Carbonic anhydrase Nec1, gene NEC1, UniProt P0DO50, EC 4.2.1.1
  hydrogencarbonate + H(+) => CO2 + H2O [RHEA:10748] PMID:35074876
  Cofactors: Zn(2+)
  Evidence for the pathway: experimental (PMID:35074876)
